hydrocodone
Type: synthetic organic, approved drug

Targets:
κ receptor [OPRK1] (agonist; pKi 6.6; human; PMID 22439881)
μ receptor [OPRM1] (agonist; pKi 8.7; human; PMID 22439881)